Compound: 1-Hydroxypyrene-7,8-oxide
KEGG compound C18266

## Properties
- Formula: C16H10O2
- Exact mass: 234.0681
- Mol weight: 234.25

## Reactions
- 1-Hydroxypyrene + Oxygen <=> 1-Hydroxypyrene-7,8-oxide + H2O (R09174, EC 1.14.-.-)
- 1-Hydroxypyrene-7,8-oxide <=> 1,8-Dihydroxypyrene (R09175)

## Pathways
- Polycyclic aromatic hydrocarbon degradation (map00624)
- Microbial metabolism in diverse environments (map01120)

## Cross-references
- PubChem: 103061448
- ChEBI: 81617
